Reaction: BCCP-monomers (MNXM16230) + a [glycine-cleavage complex H protein] N6-[(R)-lipoyl]-L-lysine (MNXM7712) = Lipoyl-Protein-N6-lipoyllysine (MNXM527980) + [glycine cleavage system lipoyl-carrier protein]-L-lysine (MNXM97327)
Mass and charge balanced.
Compounds:
- BCCP-monomers (MNXM16230; seedM:cpd22422), C6H14N2O*2, charge 2, SMILES [*][NH2+][C@@H](CCCC[NH3+])C([*])=O
- a [glycine-cleavage complex H protein] N6-[(R)-lipoyl]-L-lysine (MNXM7712; metacycM:PROTEIN-LIPOYLLYSINE), C14H24N2O2S2*2, charge 0, SMILES [*]N[C@@H](CCCCNC(=O)CCCC[C@H]1CCSS1)C([*])=O
- Lipoyl-Protein-N6-lipoyllysine (MNXM527980; seedM:cpd27418), C14H25N2O2S2*2, charge 1, SMILES [*][NH2+][C@@H](CCCCNC(=O)CCCC[C@H]1CCSS1)C([*])=O
- [glycine cleavage system lipoyl-carrier protein]-L-lysine (MNXM97327; metacycM:Gcv-H), C6H13N2O*2, charge 1, SMILES [*]N[C@@H](CCCC[NH3+])C([*])=O

The same reaction in each source database:
- ModelSEED: BCCP-monomers + PROTEIN-LIPOYLLYSINE = Gcv-H + Lipoyl-Protein-N6-lipoyllysine

Names: lipoyl amidotransferase
EC numbers: 2.3.1.200 (lipoyl amidotransferase)
Source identifiers: ModelSEED rxn41928
MetaNetX MNXR184320
